# D-Fructose 1,6-bisphosphate <=> 3-Phospho-D-glycerate
KEGG reaction R09100

[Equation]
D-Fructose 1,6-bisphosphate <=> 3-Phospho-D-glycerate

[Compounds]
- 3-Phospho-D-glycerate (C00197, C3H7O7P)
- D-Fructose 1,6-bisphosphate (C00354, C6H14O12P2)

[Substrate-product pairs]
- 3-Phospho-D-glycerate / D-Fructose 1,6-bisphosphate (RC02983)

[Comment]
- incomplete reaction
